Exchange in Escherichia coli O157:H7 str. TW14359
Subsystem of iECSP_1301, a genome-scale metabolic model of Escherichia coli O157:H7 str. TW14359. It holds 7 reactions and 5 genes.

reaction | equation | compartment | EC | gene rule | PMID
GTHPi_copy2: Glutathione peridoxase | 2 Reduced glutathione + Hydrogen peroxide -> Oxidized glutathione + 2 H2O | cytosol | 1.11.1.9 | btuE [ECSP_2277] | -
SLCYSS: O-acetyl-L-serine sulfhydrylase | O-Acetyl-L-serine + Thiosulfate -> Acetate + S-Sulfo-L-cysteine | cytosol | 2.5.1.47 | cysM [ECSP_3368] | -
AGMPTRCtpp: Agmatine/putrescine antiporter (periplasm) | Agmatine [periplasm] + Putrescine [cytosol] <-> Agmatine [cytosol] + Putrescine [periplasm] | several | - | pheP [ECSP_0628] | -
DGUNC: Diguanylate cyclase | 2 GTP -> Cyclic diguanosine monophosphate + 2 Diphosphate | cytosol | - | lsrD [ECSP_2000] or lsrC [ECSP_1999] | -
GLYCTO4: Glycolate oxidase | 2-Demethylmenaquinone 8 + Glycolate -> 2-Demethylmenaquinol 8 + Glyoxylate | cytosol | - | - | -
GLYCTO3: Glycolate oxidase | Glycolate + Menaquinone 8 -> Glyoxylate + Menaquinol 8 | cytosol | - | - | -
GLYCTO2: Glycolate oxidase | Glycolate + Ubiquinone-8 -> Glyoxylate + Ubiquinol-8 | cytosol | - | - | -